Organism: Homo sapiens
Source: DisGeNet, disease

Members (26):
- AMN, APOA1, CALCA, CASP3, CASP8, CASP9, CAT, COL2A1, CXCL8, GSR, IL11, IL6, INS, KNG1, MAP2K6, OXT, POMC, PTGS2, PTHLH, SLC9A1, SLC9A2, SLC9A3, STAT6, TAC1, TNF, VIP

Category: Anasarca